hexacosanoyl-CoA + 2 NADPH + 2 H(+) = hexacosan-1-ol + 2 NADP(+) + CoA
Rhea reaction RHEA:81739

Left side:
- hexacosanoyl-CoA [hexacosanoyl-CoA(4−)]: CHEBI:64868; formula C47H82N7O17P3S, charge -4; SMILES CCCCCCCCCCCCCCCCCCCCCCCCCC(=O)SCCNC(=O)CCNC(=O)[C@H](O)C(C)(C)COP(=O)([O-])OP(=O)([O-])OC[C@H]1O[C@@H](n2cnc3c(N)ncnc32)[C@H](O)[C@@H]1OP(=O)([O-])[O-]
- 2 x NADPH [NADPH(4−)]: CHEBI:57783; formula C21H26N7O17P3, charge -4; SMILES NC(=O)C1=CN([C@@H]2O[C@H](COP(=O)([O-])OP(=O)([O-])OC[C@H]3O[C@@H](n4cnc5c(N)ncnc54)[C@H](OP(=O)([O-])[O-])[C@@H]3O)[C@@H](O)[C@H]2O)C=CC1
- 2 x H(+) [hydron]: CHEBI:15378; formula H, charge 1; SMILES [H+]
Right side:
- hexacosan-1-ol: CHEBI:28415; formula C26H54O, charge 0; SMILES CCCCCCCCCCCCCCCCCCCCCCCCCCO
- CoA [coenzyme A(4−)]: CHEBI:57287; formula C21H32N7O16P3S, charge -4; SMILES CC(C)(COP(=O)([O-])OP(=O)([O-])OC[C@H]1O[C@@H](n2cnc3c(N)ncnc32)[C@H](O)[C@@H]1OP(=O)([O-])[O-])[C@@H](O)C(=O)NCCC(=O)NCCS
- 2 x NADP(+) [NADP(3−)]: CHEBI:58349; formula C21H25N7O17P3, charge -3; SMILES NC(=O)c1ccc[n+]([C@@H]2O[C@H](COP(=O)([O-])OP(=O)([O-])OC[C@H]3O[C@@H](n4cnc5c(N)ncnc54)[C@H](OP(=O)([O-])[O-])[C@@H]3O)[C@@H](O)[C@H]2O)c1
Reaction SMILES (left to right): CCCCCCCCCCCCCCCCCCCCCCCCCC(=O)SCCNC(=O)CCNC(=O)[C@H](O)C(C)(C)COP(=O)([O-])OP(=O)([O-])OC[C@H]1O[C@@H](N2C=NC3=C2N=CN=C3N)[C@H](O)[C@@H]1OP(=O)([O-])[O-].NC(=O)C1=CN([C@@H]2O[C@H](COP(=O)([O-])OP(=O)([O-])OC[C@H]3O[C@@H](N4C=NC5=C4N=CN=C5N)[C@H](OP(=O)([O-])[O-])[C@@H]3O)[C@@H](O)[C@H]2O)C=CC1.NC(=O)C1=CN([C@@H]2O[C@H](COP(=O)([O-])OP(=O)([O-])OC[C@H]3O[C@@H](N4C=NC5=C4N=CN=C5N)[C@H](OP(=O)([O-])[O-])[C@@H]3O)[C@@H](O)[C@H]2O)C=CC1.[H+].[H+]>>CCCCCCCCCCCCCCCCCCCCCCCCCCO.NC(=O)C1=CC=C[N+]([C@@H]2O[C@H](COP(=O)([O-])OP(=O)([O-])OC[C@H]3O[C@@H](N4C=NC5=C4N=CN=C5N)[C@H](OP(=O)([O-])[O-])[C@@H]3O)[C@@H](O)[C@H]2O)=C1.NC(=O)C1=CC=C[N+]([C@@H]2O[C@H](COP(=O)([O-])OP(=O)([O-])OC[C@H]3O[C@@H](N4C=NC5=C4N=CN=C5N)[C@H](OP(=O)([O-])[O-])[C@@H]3O)[C@@H](O)[C@H]2O)=C1.CC(C)(COP(=O)([O-])OP(=O)([O-])OC[C@H]1O[C@@H](N2C=NC3=C2N=CN=C3N)[C@H](O)[C@@H]1OP(=O)([O-])[O-])[C@@H](O)C(=O)NCCC(=O)NCCS
Status: approved, chemically balanced.
Gene Ontology function: GO:0080019 alcohol-forming very long-chain fatty acyl-CoA reductase (NADP+) activity
Specific form of: a very long-chain fatty acyl-CoA + 2 NADPH + 2 H(+) = a very long-chain primary fatty alcohol + 2 NADP(+) + CoA (RHEA:81751)

Enzymes curated in Swiss-Prot (3 proteins, 3 organisms):
- Homo sapiens (Human): FAR2, Fatty acyl-CoA reductase 2 (Q96K12; physiological direction left-to-right; experimental; PMID:35238077)
- Bos taurus (Bovine): FAR2, Fatty acyl-CoA reductase 2 (Q0P5J1; physiological direction left-to-right; by similarity)
- Mus musculus (Mouse): Far2, Fatty acyl-CoA reductase 2 (Q7TNT2; physiological direction left-to-right; curator inference; PMID:35238077)

Literature: PMID:35238077
